Candidate Homo sapiens genes, from OCR of the figure and alias matching: EGR1, BDNF, CORT

Caption: Hypothetical model illustrating possible molecular mechanisms underlying the action of the glucocorticoid receptor in the excitation-inhibition balance in NPCs. Activation of NMDA and AMPA receptors lead to an intracellular signaling cascade leading to the activation of the pro-neurogenic transcription factors CREB and zif68/EGR via CaMK. Likewise, binding of neurotrophins (e.g., BDNF) to Trks leads to activation of CREB and zif68/egr1 via the MAPK pathway. CORT-activated GR is retrograde transported by doublecortin-like (DCL) along the microtubules towards the nucleus. GR may interact with p-CREB by interaction with co-factors such as CREB binding protein (CPB). The net result of this GR-CPB-CREB interaction is the decreased CREB activity and subsequent inhibition of neurogenesis. Pro-neurogenic miR-124 represses GR activity, which may facilitate neuronal differentiation via NMDAR and/or Trk activation
Paper: Stress, glucocorticoid receptors, and adult neurogenesis: a balance between excitation and inhibition?. Dirk-Jan Saaltink, et al. Cell Mol Life Sci. 2014;71(13):2499-2515. PMC4055840, Fig. 5
Pathway figure: Hypothetical model illustrating possible molecular mechanisms underlying the action of the glucocorticoid receptor in the excitation-inhibition balance in NPCs
